pathway: Phenylalanine, tyrosine and tryptophan biosynthesis

ModelSEED model template for mycobacteria. Each reaction is followed by the functional roles that bring it into a model.

H+ + Pretyrosine => H2O + CO2 + L-Phenylalanine (rxn00490; conditional)
  requires: Arogenate dehydratase (EC 4.2.1.91)
H2O + NAD + L-Phenylalanine <=> NADH + NH3 + H+ + Phenylpyruvate (rxn00487; conditional)
Pyruvate + L-Phenylalanine <=> L-Alanine + Phenylpyruvate (rxn00491; conditional)
  requires: phenylalanine(histidine) transaminase (EC 2.6.1.58)
2-Oxoglutarate + L-Phenylalanine <=> L-Glutamate + Phenylpyruvate (rxn00493; conditional)
  requires: Biosynthetic Aromatic amino acid aminotransferase alpha (EC 2.6.1.57) OR Aromatic amino acid aminotransferase gamma (EC 2.6.1.57) OR (Biosynthetic Aromatic amino acid aminotransferase beta (EC 2.6.1.57) AND Histidinol-phosphate aminotransferase (EC 2.6.1.9)) OR Periplasmic aromatic amino acid aminotransferase beta precursor (EC 2.6.1.57) OR Aromatic-amino-acid aminotransferase (EC 2.6.1.57) OR tyrosine transaminase (EC 2.6.1.5)
2-Oxoglutarate + Pretyrosine <=> L-Glutamate + Prephenate (rxn05036; conditional)
H+ + Prephenate => H2O + CO2 + Phenylpyruvate (rxn01000; conditional)
  requires: Prephenate dehydratase (EC 4.2.1.51) OR Cyclohexadienyl dehydratase (EC 4.2.1.51)(EC 4.2.1.91)
NAD + Pretyrosine => NADH + CO2 + L-Tyrosine (rxn00525; conditional)
  requires: Arogenate dehydrogenase (EC 1.3.1.43)
H2O + O2 + L-Tyrosine <=> NH3 + H2O2 + p-hydroxyphenylpyruvate (rxn00522; conditional)
2-Oxoglutarate + L-Tyrosine <=> L-Glutamate + p-hydroxyphenylpyruvate (rxn00527; conditional)
  requires: Aspartate aminotransferase (EC 2.6.1.1) OR Biosynthetic Aromatic amino acid aminotransferase alpha (EC 2.6.1.57) OR Aromatic amino acid aminotransferase gamma (EC 2.6.1.57) OR (Biosynthetic Aromatic amino acid aminotransferase beta (EC 2.6.1.57) AND Histidinol-phosphate aminotransferase (EC 2.6.1.9)) OR tyrosine transaminase (EC 2.6.1.5)
Pyruvate + L-Tyrosine <=> L-Alanine + p-hydroxyphenylpyruvate (rxn16114; gapfilling)
H2O + NAD + L-Tyrosine <=> NADH + NH3 + H+ + p-hydroxyphenylpyruvate (rxn16671; gapfilling)
NADP + Pretyrosine => NADPH + CO2 + L-Tyrosine (rxn00526; conditional)
  requires: Arogenate dehydrogenase (EC 1.3.1.43)
Oxaloacetate + Pretyrosine <=> L-Aspartate + Prephenate (rxn01270; conditional)
  requires: Biosynthetic Aromatic amino acid aminotransferase alpha (EC 2.6.1.57) OR Aromatic amino acid aminotransferase gamma (EC 2.6.1.57) OR Periplasmic aromatic amino acid aminotransferase beta precursor (EC 2.6.1.57) OR Biosynthetic Aromatic amino acid aminotransferase beta (EC 2.6.1.57)
NAD + Prephenate => NADH + CO2 + p-hydroxyphenylpyruvate (rxn01268; conditional)
  requires: Cyclohexadienyl dehydrogenase (EC 1.3.1.12)(EC 1.3.1.43) OR Prephenate and/or arogenate dehydrogenase (unknown specificity) (EC 1.3.1.12)(EC 1.3.1.43) OR Prephenate dehydrogenase (EC 1.3.1.12)
H2O + Phosphoenolpyruvate + D-Erythrose4-phosphate => Phosphate + DAHP (rxn01332; conditional)
  requires: 2-keto-3-deoxy-D-arabino-heptulosonate-7-phosphate synthase II (EC 2.5.1.54) AND 2-keto-3-deoxy-D-arabino-heptulosonate-7-phosphate synthase I alpha (EC 2.5.1.54) AND 2-keto-3-deoxy-D-arabino-heptulosonate-7-phosphate synthase I beta (EC 2.5.1.54)
DAHP => Phosphate + 5-Dehydroquinate (rxn02212; conditional)
  requires: 3-dehydroquinate synthase (EC 4.2.3.4) OR 3,7-dideoxy-D-threo-hepto-2, 6-diulosonate synthase (EC 4.2.3.-)
5-Dehydroquinate => H2O + 3-Dehydroshikimate (rxn02213; conditional)
  requires: 3-dehydroquinate dehydratase I (EC 4.2.1.10) OR 3-dehydroquinate dehydratase II (EC 4.2.1.10) OR 3-dehydroquinate dehydratase (EC 4.2.1.10)
NADP + Shikimate <=> NADPH + H+ + 3-Dehydroshikimate (rxn01740; conditional)
  requires: Shikimate 5-dehydrogenase I alpha (EC 1.1.1.25) OR Quinate/shikimate 5-dehydrogenase I delta (EC 1.1.1.25) OR Shikimate/quinate 5-dehydrogenase I beta (EC 1.1.1.282) OR Shikimate 5-dehydrogenase (EC 1.1.1.25) OR Shikimate 5-dehydrogenase I gamma (EC 1.1.1.25) OR shikimate dehydrogenase (EC 1.1.1.25) OR quinate/shikimate dehydrogenase (EC 1.1.1.282)
NAD + Shikimate <=> NADH + H+ + 3-Dehydroshikimate (rxn04662; conditional)
  requires: quinate/shikimate dehydrogenase (EC 1.1.1.282)
NAD + Quinate <=> NADH + H+ + 5-Dehydroquinate (rxn01363; conditional)
  requires: quinate dehydrogenase (EC 1.1.1.24) OR quinate/shikimate dehydrogenase (EC 1.1.1.282)
NADP + Quinate <=> NADPH + H+ + 5-Dehydroquinate (rxn04661; conditional)
  requires: quinate/shikimate dehydrogenase (EC 1.1.1.282)
Pyrroloquinoline-quinone + Quinate => 5-Dehydroquinate + PQQH2 (rxn01364; conditional)
  requires: Quinate/shikimate dehydrogenase [Pyrroloquinoline-quinone] (EC 1.1.99.25) OR quinate dehydrogenase (quinone) (EC 1.1.5.8)
ATP + Shikimate <=> ADP + H+ + 3-phosphoshikimate (rxn01739; conditional)
  requires: Shikimate kinase I (EC 2.7.1.71) OR Shikimate kinase II (EC 2.7.1.71) OR Shikimate kinase III (EC 2.7.1.71) OR shikimate kinase (EC 2.7.1.71)
Phosphoenolpyruvate + 3-phosphoshikimate <=> Phosphate + 5-O--1-Carboxyvinyl-3-phosphoshikimate (rxn02476; conditional)
  requires: 5-Enolpyruvylshikimate-3-phosphate synthase (EC 2.5.1.19)
5-O--1-Carboxyvinyl-3-phosphoshikimate => Phosphate + Chorismate (rxn01255; conditional)
  requires: Chorismate synthase (EC 4.2.3.5)
NH3 + Chorismate => H2O + Pyruvate + H+ + Anthranilate (rxn00726; conditional)
  requires: Anthranilate synthase, aminase component (EC 4.1.3.27) AND Anthranilate synthase, amidotransferase component (EC 4.1.3.27)
Anthranilate + PRPP => PPi + N-5-phosphoribosyl-anthranilate (rxn00791; conditional)
  requires: Anthranilate phosphoribosyltransferase (EC 2.4.2.18)
N-5-phosphoribosyl-anthranilate <=> 1-(2-carboxyphenylamino)-1-deoxyribulose 5-phosphate (rxn02508; conditional)
  requires: Phosphoribosylanthranilate isomerase (EC 5.3.1.24)
H+ + 1-(2-carboxyphenylamino)-1-deoxyribulose 5-phosphate => H2O + CO2 + Indoleglycerol phosphate (rxn02507; conditional)
  requires: Indole-3-glycerol phosphate synthase (EC 4.1.1.48)
Indoleglycerol phosphate <=> Glyceraldehyde3-phosphate + indol (rxn01682; conditional)
  requires: (Tryptophan synthase beta chain (EC 4.2.1.20) AND Tryptophan synthase alpha chain (EC 4.2.1.20)) OR indole-3-glycerol-phosphate lyase (EC 4.1.2.8)
L-Serine + indol => H2O + L-Tryptophan (rxn00474; conditional)
  requires: Tryptophan synthase beta chain (EC 4.2.1.20) AND Tryptophan synthase alpha chain (EC 4.2.1.20)
L-Serine + Indoleglycerol phosphate => H2O + L-Tryptophan + Glyceraldehyde3-phosphate (rxn01964; conditional)
  requires: Tryptophan synthase beta chain (EC 4.2.1.20) AND Tryptophan synthase alpha chain (EC 4.2.1.20)
Pyrroloquinoline-quinone + Shikimate <=> PQQH2 + 3-Dehydroshikimate (rxn01742; conditional)
  requires: quinate dehydrogenase (quinone) (EC 1.1.5.8)
2-Oxopropanal + D-fructose-1-phosphate <=> D-Glyceraldehyde + 6-deoxy-5-ketofructose 1-phosphate (rxn23417; gapfilling)
L-Aspartate4-semialdehyde + 6-deoxy-5-ketofructose 1-phosphate <=> Hydroxypyruvaldehyde phosphate + 2-Amino-3,7-dideoxy-D-threo-hept-6-ulosonic acid (rxn15748; gapfilling)
H2O + NAD + 2-Amino-3,7-dideoxy-D-threo-hept-6-ulosonic acid <=> NADH + NH3 + H+ + 5-Dehydroquinate (rxn15749; gapfilling)
H2O + O2 + L-Phenylalanine <=> NH3 + H2O2 + Phenylpyruvate (rxn00488; conditional)
L-Glutamine + Chorismate => Pyruvate + L-Glutamate + H+ + Anthranilate (rxn00727; conditional)
  requires: Anthranilate synthase, aminase component (EC 4.1.3.27) AND Anthranilate synthase, amidotransferase component (EC 4.1.3.27)
Chorismate => Prephenate (rxn01256; conditional)
  requires: Chorismate mutase III (EC 5.4.99.5) OR Chorismate mutase II (EC 5.4.99.5) OR Chorismate mutase (EC 5.4.99.5) OR Periplasmic chorismate mutase I precursor (EC 5.4.99.5)
NADP + Prephenate => NADPH + CO2 + p-hydroxyphenylpyruvate (rxn01269; conditional)
  requires: Cyclohexadienyl dehydrogenase (EC 1.3.1.12)(EC 1.3.1.43) OR Prephenate and/or arogenate dehydrogenase (unknown specificity) (EC 1.3.1.12)(EC 1.3.1.43) OR Prephenate dehydrogenase (EC 1.3.1.12)
O2 + L-Phenylalanine + Tetrahydrobiopterin => H2O + L-Tyrosine + Dihydrobiopterin (rxn01315; conditional)
  requires: Phenylalanine-4-hydroxylase (EC 1.14.16.1)